Organism: Rattus norvegicus
Source: PhosphoSitePlus regulatory sites

Modified sites with a known effect (3):
- S869 phosphorylation: GSGSTAGsLSSLNSS | domain CADH_Y-type_LIR | function: intracellular localization | process: cytoskeletal reorganization | protein binding: CTNNB1 (induced) | note: PKD1 colocalizes with N-cadherin at dendritic spines mainly in the postsynaptic compartment, long-term potentiation (LTP) induction and regulates synaptic plasticity | PMID 29133434
- S871 phosphorylation: GSTAGSLsSLNSSSS | domain CADH_Y-type_LIR | function: intracellular localization | process: cytoskeletal reorganization | protein binding: CTNNB1 (induced) | note: PKD1 colocalizes with N-cadherin at dendritic spines mainly in the postsynaptic compartment, long-term potentiation (LTP) induction and regulates synaptic plasticity | PMID 29133434
- S872 phosphorylation: STAGSLSsLNSSSSG | domain CADH_Y-type_LIR | function: intracellular localization | process: cytoskeletal reorganization | protein binding: CTNNB1 (induced) | note: PKD1 colocalizes with N-cadherin at dendritic spines mainly in the postsynaptic compartment, long-term potentiation (LTP) induction and regulates synaptic plasticity | PMID 29133434

Protein: Cdh2 (cadherin 2)
Protein type: Cell adhesion; Membrane protein, integral; Motility/polarity/chemotaxis
UniProt: Q9Z1Y3
